D-ribose degradation in Shigella flexneri serotype 5b (strain 8401)

Class: Carbohydrate metabolism

Sub-pathway: D-ribose 5-phosphate from beta-D-ribopyranose
Step 1 of 2: D-ribose pyranase, gene rbsD (SFV_3752), UniProt Q0SYV0, EC 5.4.99.62
  beta-D-ribopyranose = beta-D-ribofuranose [RHEA:25432]
  Location: Cytoplasm
  Function: Catalyzes the interconversion of beta-pyran and beta-furan forms of D-ribose.
  Evidence for the pathway: by sequence model
